Cadmium Chloride
Octopus vulgaris, Comparative Toxicogenomics Database, MeSH D019256

Cadmium Chloride results in increased activity of protein:
- CAT (PMID 25705660)

Cadmium Chloride results in increased expression of mRNA:
- CAT (PMID 25705660)

Effects on cell and tissue processes:
- Cadmium Chloride results in increased glutathione transferase activity (PMID 25705660)
- Cadmium Chloride results in increased superoxide dismutase activity (PMID 25705660)
